Organism: Homo sapiens
Source: TCDB, family

Members (7):
CLCN1, CLCN2, CLCN4, CLCN5, CLCN7, CLCNKB, OSTM1

Category: Chloride Carrier/Channel (ClC)